Cholesterol metabolism in Pongo abelii (Sumatran orangutan) (Pongo pygmaeus abelii)

Class: Steroid metabolism

Member: Cytochrome P450 1A2, gene CYP1A2, UniProt Q5RBQ1, EC 1.14.14.1, 4.2.1.152
  an organic molecule + reduced [NADPH--hemoprotein reductase] + O2 => an alcohol + oxidized [NADPH--hemoprotein reductase] + H2O + H(+) [RHEA:17149]
  17beta-estradiol + reduced [NADPH--hemoprotein reductase] + O2 => 2-hydroxy-17beta-estradiol + oxidized [NADPH--hemoprotein reductase] + H2O + H(+) [RHEA:47212]
  17beta-estradiol + reduced [NADPH--hemoprotein reductase] + O2 => 4-hydroxy-17beta-estradiol + oxidized [NADPH--hemoprotein reductase] + H2O + H(+) [RHEA:47280]
  estrone + reduced [NADPH--hemoprotein reductase] + O2 => 2-hydroxyestrone + oxidized [NADPH--hemoprotein reductase] + H2O + H(+) [RHEA:47208]
  estrone + reduced [NADPH--hemoprotein reductase] + O2 => 4-hydroxyestrone + oxidized [NADPH--hemoprotein reductase] + H2O + H(+) [RHEA:47292]
  cholesterol + reduced [NADPH--hemoprotein reductase] + O2 => 25-hydroxycholesterol + oxidized [NADPH--hemoprotein reductase] + H2O + H(+) [RHEA:50256]
  all-trans-retinol + reduced [NADPH--hemoprotein reductase] + O2 => all-trans-retinal + oxidized [NADPH--hemoprotein reductase] + 2 H2O + H(+) [RHEA:42092]
  all-trans-retinal + reduced [NADPH--hemoprotein reductase] + O2 => all-trans-retinoate + oxidized [NADPH--hemoprotein reductase] + H2O + 2 H(+) [RHEA:42088]
  (5Z,8Z,11Z,14Z)-eicosatetraenoate + reduced [NADPH--hemoprotein reductase] + O2 => (14R,15S)-epoxy-(5Z,8Z,11Z)-eicosatrienoate + oxidized [NADPH--hemoprotein reductase] + H2O + H(+) [RHEA:49860]
  (5Z,8Z,11Z,14Z)-eicosatetraenoate + reduced [NADPH--hemoprotein reductase] + O2 => (14S,15R)-epoxy-(5Z,8Z,11Z)-eicosatrienoate + oxidized [NADPH--hemoprotein reductase] + H2O + H(+) [RHEA:49856]
  (5Z,8Z,11Z,14Z,17Z)-eicosapentaenoate + reduced [NADPH--hemoprotein reductase] + O2 => (17R,18S)-epoxy-(5Z,8Z,11Z,14Z)-eicosatetraenoate + oxidized [NADPH--hemoprotein reductase] + H2O + H(+) [RHEA:39779]
  (4Z,7Z,10Z,13Z,16Z,19Z)-docosahexaenoate + reduced [NADPH--hemoprotein reductase] + O2 => (19R,20S)-epoxy-(4Z,7Z,10Z,13Z,16Z)-docosapentaenoate + oxidized [NADPH--hemoprotein reductase] + H2O + H(+) [RHEA:52120]
  (5S)-hydroperoxy-(6E,8Z,11Z,14Z)-eicosatetraenoate => 5-oxo-(6E,8Z,11Z,14Z)-eicosatetraenoate + H2O [RHEA:48632]
  (12S)-hydroperoxy-(5Z,8Z,10E,14Z)-eicosatetraenoate => 12-oxo-(5Z,8Z,10E,14Z)-eicosatetraenoate + H2O [RHEA:37947]
  (15S)-hydroperoxy-(5Z,8Z,11Z,13E)-eicosatetraenoate => 15-oxo-(5Z,8Z,11Z,13E)-eicosatetraenoate + H2O [RHEA:48636]
  (13S)-hydroperoxy-(9Z,11E)-octadecadienoate => 13-oxo-(9Z,11E)-octadecadienoate + H2O [RHEA:48716]
  (5Z,8Z,11Z,14Z)-eicosatetraenoate + reduced [NADPH--hemoprotein reductase] + O2 => 13-hydroxy-(5Z,8Z,11Z,14Z)-eicosatetraenoate + oxidized [NADPH--hemoprotein reductase] + H2O + H(+) [RHEA:52292]
  (5Z,8Z,11Z,14Z)-eicosatetraenoate + reduced [NADPH--hemoprotein reductase] + O2 => 19-hydroxy-(5Z,8Z,11Z,14Z)-eicosatetraenoate + oxidized [NADPH--hemoprotein reductase] + H2O + H(+) [RHEA:39759]
  (9Z,12Z)-octadecadienoate + reduced [NADPH--hemoprotein reductase] + O2 => 11-hydroxy-(9Z,12Z)-octadecadienoate + oxidized [NADPH--hemoprotein reductase] + H2O + H(+) [RHEA:52284]
  Cofactors: heme
  Location: Endoplasmic reticulum membrane; Peripheral membrane protein. Microsome membrane; Peripheral membrane protein
  Evidence for the pathway: by similarity
Member: Lysosomal acid glucosylceramidase, gene GBA1, UniProt Q5R8E3, EC 3.2.1.45, 2.4.1.-, 3.2.1.-, 3.2.1.46
  a beta-D-glucosyl-(1<->1')-N-acylsphing-4-enine + H2O => an N-acylsphing-4-enine + D-glucose [RHEA:13269]
  a beta-D-galactosyl-(1<->1')-N-acylsphing-4-enine + H2O => D-galactose + an N-acylsphing-4-enine [RHEA:14297]
  cholesteryl 3-beta-D-glucoside + H2O => cholesterol + D-glucose [RHEA:11956]
  a beta-D-glucosyl-(1<->1')-N-acylsphing-4-enine + cholesterol <=> cholesteryl 3-beta-D-glucoside + an N-acylsphing-4-enine [RHEA:58264]
  beta-D-glucosyl-N-(9Z-octadecenoyl)-sphing-4E-enine + cholesterol <=> N-(9Z-octadecenoyl)-sphing-4-enine + cholesteryl 3-beta-D-glucoside [RHEA:58324]
  beta-D-glucosyl-N-octanoylsphing-4E-enine + cholesterol <=> N-octanoylsphing-4-enine + cholesteryl 3-beta-D-glucoside [RHEA:70303]
  beta-D-glucosyl-N-dodecanoylsphing-4-enine + cholesterol <=> N-dodecanoylsphing-4-enine + cholesteryl 3-beta-D-glucoside [RHEA:70307]
  beta-D-glucosyl-(1<->1)-N-octadecanoylsphing-4-enine + cholesterol <=> cholesteryl 3-beta-D-glucoside + N-octadecanoylsphing-4-enine [RHEA:70311]
  beta-D-glucosyl-(1<->1')-N-(15Z-tetracosenoyl)-sphing-4-enine + cholesterol <=> N-(15Z-tetracosenoyl)-sphing-4-enine + cholesteryl 3-beta-D-glucoside [RHEA:70315]
  a beta-D-galactosyl-(1<->1')-N-acylsphing-4-enine + cholesterol <=> cholesteryl 3-beta-D-galactoside + an N-acylsphing-4-enine [RHEA:70235]
  1-(beta-D-galactosyl)-N-dodecanoylsphing-4-enine + cholesterol <=> cholesteryl 3-beta-D-galactoside + N-dodecanoylsphing-4-enine [RHEA:70255]
  a beta-D-xylosyl-(1<->1')-N-acylsphing-4-enine + cholesterol => cholesteryl 3-beta-D-xyloside + an N-acylsphing-4-enine [RHEA:70239]
  beta-D-xylosyl-(1<->1')-N-(9Z-octadecenoyl)-sphing-4-enine + cholesterol => cholesteryl 3-beta-D-xyloside + N-(9Z-octadecenoyl)-sphing-4-enine [RHEA:70251]
  Location: Lysosome membrane; Peripheral membrane protein; Lumenal side
  Evidence for the pathway: by similarity
